A tailoring enzyme of natural product biosynthesis.

Organism: Aspergillus versicolor

Reaction 1: monooxygenation
  N=C(N)NCCC[C@@H]1NC(=O)[C@H](Cc2c[nH]c3ccccc23)NC1=O => N=C(N)NCCC[C@@H]1NC(=O)[C@H](CC23OC2Nc2ccccc23)NC1=O [intermediate]
  reaction SMARTS: [#7:1]=[#6:2](-[#7:4]-[#6:5]-[#6:6]-[#6:7]\[#6@:8]1-[#6:24](=[#8:25])-[#7:23]-[#6@@:12](\[#6:13]-[#6:14]2:[#6:22]3:[#6:17](:[#6:18]:[#6:19]:[#6:20]:[#6:21]:3):[nH:16]:[#6:15]:2)-[#6:10](=[#8:11])-[#7:9]-1)-[#7:3]>>[#7:1]=[#6:2](-[#7:4]-[#6:5]-[#6:6]-[#6:7]\[#6@:8]1-[#6:24](=[#8:25])-[#7:23]-[#6@@:12](\[#6:13]-[#6:14]23-[#8]-[#6:15]-2-[NH:16]-[#6:17]2:[#6:22]-3:[#6:21]:[#6:20]:[#6:19]:[#6:18]:2)-[#6:10](=[#8:11])-[#7:9]-1)-[#7:3]
  evidence: Heterologous expression; doi:10.1038/s41589-022-01246-6
Reaction 2: monooxygenation
  N=C(N)NCCC[C@@H]1NC(=O)[C@H](CC(=O)c2ccccc2N)NC1=O => N=C(N)NCCC[C@@H]1NC(=O)[C@H](Cc2onc3ccccc23)NC1=O [intermediate]
  reaction SMARTS: [#7:1]=[#6:2](-[#7:4]-[#6:5]-[#6:6]-[#6:7]\[#6@:8]1-[#6:24](=[#8:25])-[#7:23]-[#6@@:12](\[#6:13]-[#6:14](-[#6:16]2:[#6:21](-[#7:22]):[#6:20]:[#6:19]:[#6:18]:[#6:17]:2)=[#8:15])-[#6:10](=[#8:11])-[#7:9]-1)-[#7:3]>>[#7:1]=[#6:2](-[#7:4]-[#6:5]-[#6:6]-[#6:7]\[#6@:8]1-[#6:24](=[#8:25])-[#7:23]-[#6@@:12](\[#6:13]-[#6:14]2:[#6:16]3:[#6:21](:[#7:22]:[#8:15]:2):[#6:20]:[#6:19]:[#6:18]:[#6:17]:3)-[#6:10](=[#8:11])-[#7:9]-1)-[#7:3]
  evidence: Heterologous expression; doi:10.1038/s41589-022-01246-6
Reaction 3: monooxygenation
  N=C(N)NCCC[C@@H]1NC(=O)[C@H](CC2(O)C=Nc3ccccc32)NC1=O => CC(=O)Nc1ccccc1C(=O)C[C@@H]1NC(=O)[C@H](CCCNC(=N)N)NC1=O [intermediate]
  reaction SMARTS: [#7:1]=[#6:2](-[#7:4]-[#6:5]-[#6:6]-[#6:7]\[#6@:8]1-[#6:25](=[#8:26])-[#7:24]-[#6@@:12](\[#6:13]-[#6:14]2(-[#6:23]3:[#6:18](:[#6:19]:[#6:20]:[#6:21]:[#6:22]:3)-[#7:17]=[#6:16]-2)-[#8:15])-[#6:10](=[#8:11])-[#7:9]-1)-[#7:3]>>[#7:1]=[#6:2](-[#7:4]-[#6:5]-[#6:6]-[#6:7]\[#6@:8]1-[#6:25](=[#8:26])-[#7:24]-[#6@@:12](\[#6:13]-[#6&H0:14](-[#6:23]2:[#6:18](:[#6:19]:[#6:20]:[#6:21]:[#6:22]:2)-[#7:17]-[#6:16](=[#8])-[#6])=[#8:15])-[#6:10](=[#8:11])-[#7:9]-1)-[#7:3]
  evidence: Heterologous expression; doi:10.1038/s41589-022-01246-6

References: doi:10.1038/s41589-022-01246-6

The enzyme is avaB, FAD-dependent monooxygenase  (MITE MITE0000144; uniprot P9WEK3, genpept UZP48214.1).